Pathway figure: Metformin inhibits MAPK signaling and rescues pancreatic aquaporin 7 expression to induce insulin secretion in type 2 diabetes mellitus
Paper: Metformin inhibits MAPK signaling and rescues pancreatic aquaporin 7 expression to induce insulin secretion in type 2 diabetes mellitus. Xueting He, et al. J Biol Chem. 2021 Aug;297(2):101002. PMC8374641, F8
Candidate Homo sapiens genes, from OCR of the figure and alias matching: MAPK8, MAPK9, MAPK10, AQP7, CRK, MAPK14, MAPK1, AIMP2, GRAP2, AHSA1, POLDIP2, MAPK11, MAPK12, MAPK13

Caption: Summary for regulations of metformin on pancreatic β-cells under glucolipotoxicity-challenged. Metformin could suppress p38 and JNK MAPK pathway, thereby upregulate pancreatic AQP7 expression, which facilitates glycerol influx into pancreatic β-cell to promote insulin secretion in T2DM.
